SBML model, repository biomodels-net/path2models: Cytokine-cytokine receptor interaction (part 1 of 3)

Organism: Homo sapiens
Annotated as: KEGG hsa04060

Model of “Cytokine-cytokine receptor interaction” in “Homo sapiens (human)”
Cytokines are soluble extracellular proteins or glycoproteins that are crucial intercellular regulators and mobilizers of cells engaged in innate as well as adaptive inflammatory host defenses, cell growth, differentiation, cell death, angiogenesis, and development and repair processes aimed at the restoration of homeostasis. Cytokines are released by various cells in the body, usually in response to an activating stimulus, and they induce responses through binding to specific receptors on the cell surface of target cells. Cytokines can be grouped by structure into different families and their receptors can likewise be grouped.
Original Entry
KGML comment: “Creation date: Mar 8, 2011 10:50:11 +0900 (GMT+09:00)”
KGML version was: 0.71

Compartments: Cytokine-cytokine receptor interaction (size 1)

Species
- IL20RB: symbol qual_IL20RB; KEGG hsa:53833; GeneID 53833; OMIM:605621; Ensembl ENSG00000174564; UniProt Q6UXL0 IL20RB; UniProt B4DL40 IL20RB; hgnc HGNC:6004. Original Kegg Entry Description for “IL20RB, DIRS1, FNDC6, IL-20R2, MGC34923”: interleukin 20 receptor beta
- IL4: symbol qual_IL4; KEGG hsa:3565; GeneID 3565; OMIM:147780; Ensembl ENSG00000113520; UniProt P05112 IL4; UniProt D4HNR6; UniProt Q5FC01; hgnc HGNC:6014. Original Kegg Entry Description for “IL4, BCGF-1, BCGF1, BSF-1, BSF1, IL-4, MGC79402”: interleukin 4
- BMPR2: symbol qual_BMPR2; KEGG hsa:659; GeneID 659; OMIM:600799; Ensembl ENSG00000204217; UniProt Q13873 BMPR2; hgnc HGNC:1078; EC 2.7.11.30. Original Kegg Entry Description for “BMPR2, BMPR-II, BMPR3, BMR2, BRK-3, FLJ41585, FLJ76945, PPH1, T-ALK”: bone morphogenetic protein receptor, type II (serine/threonine kinase)
- ACVR2B: symbol qual_ACVR2B; KEGG hsa:93; GeneID 93; OMIM:602730; Ensembl ENSG00000114739; UniProt Q13705 ACVR2B; hgnc HGNC:174; EC 2.7.11.30. Original Kegg Entry Description for “ACVR2B, ACTRIIB, ActR-IIB, HTX4, MGC116908”: activin A receptor, type IIB (EC:2.7.11.30)
- ACVR1B: symbol qual_ACVR1B; KEGG hsa:91; GeneID 91; OMIM:601300; Ensembl ENSG00000135503; UniProt P36896 ACVR1B; hgnc HGNC:172; EC 2.7.11.30. Original Kegg Entry Description for “ACVR1B, ACTRIB, ACVRLK4, ALK4, SKR2”: activin A receptor, type IB (EC:2.7.11.30)
- ACVR2A: symbol qual_ACVR2A; KEGG hsa:92; GeneID 92; OMIM:102581; Ensembl ENSG00000121989; UniProt P27037 ACVR2A; hgnc HGNC:173; EC 2.7.11.30. Original Kegg Entry Description for “ACVR2A, ACTRII, ACVR2”: activin A receptor, type IIA (EC:2.7.11.30)
- ACVR1: symbol qual_ACVR1; KEGG hsa:90; GeneID 90; OMIM:102576; Ensembl ENSG00000115170; UniProt Q04771 ACVR1; UniProt D3DPA4; hgnc HGNC:171; EC 2.7.11.30. Original Kegg Entry Description for “ACVR1, ACTRI, ACVR1A, ACVRLK2, ALK2, FOP, SKR1, TSRI”: activin A receptor, type I (EC:2.7.11.30)
- IL10RB: symbol qual_IL10RB; KEGG hsa:3588; GeneID 3588; OMIM:123889; Ensembl ENSG00000243646; UniProt Q08334 IL10RB; hgnc HGNC:5965. Original Kegg Entry Description for “IL10RB, CDW210B, CRF2-4, CRFB4, D21S58, D21S66, IL-10R2”: interleukin 10 receptor, beta
- IL22RA1: symbol qual_IL22RA1; KEGG hsa:58985; GeneID 58985; OMIM:605457; Ensembl ENSG00000142677; UniProt Q8N6P7 IL22RA1; hgnc HGNC:13700. Original Kegg Entry Description for “IL22RA1, CRF2-9, IL22R, IL22R1”: interleukin 22 receptor, alpha 1
- IL2RG: symbol qual_IL2RG; KEGG hsa:3561; GeneID 3561; OMIM:308380; Ensembl ENSG00000147168; UniProt P31785 IL2RG; hgnc HGNC:6010. Original Kegg Entry Description for “IL2RG, CD132, CIDX, IL-2RG, IMD4, P64, SCIDX, SCIDX1”: interleukin 2 receptor, gamma
- IL2RB: symbol qual_IL2RB; KEGG hsa:3560; GeneID 3560; OMIM:146710; Ensembl ENSG00000100385; UniProt P14784 IL2RB; hgnc HGNC:6009. Original Kegg Entry Description for “IL2RB, CD122, IL15RB, P70-75”: interleukin 2 receptor, beta
- CSF2RB: symbol qual_CSF2RB; KEGG hsa:1439; GeneID 1439; OMIM:138981; Ensembl ENSG00000100368; UniProt P32927 CSF2RB; UniProt Q6NSJ8; hgnc HGNC:2436. Original Kegg Entry Description for “CSF2RB, CD131, CDw131, IL3RB, IL5RB”: colony stimulating factor 2 receptor, beta, low-affinity (granulocyte-macrophage)
- LIFR: symbol qual_LIFR; KEGG hsa:3977; GeneID 3977; OMIM:151443; Ensembl ENSG00000113594; UniProt P42702 LIFR; UniProt A8K1Z4; hgnc HGNC:6597. Original Kegg Entry Description for “LIFR, CD118, FLJ98106, FLJ99923, LIF-R, SJS2, STWS, SWS”: leukemia inhibitory factor receptor alpha
- IL6ST: symbol qual_IL6ST; KEGG hsa:3572; GeneID 3572; OMIM:600694; Ensembl ENSG00000134352; UniProt P40189 IL6ST; UniProt Q5FC04 IL6ST; UniProt Q17RA0; hgnc HGNC:6021. Original Kegg Entry Description for “IL6ST, CD130, CDW130, DKFZp564F053, GP130, IL-6RB”: interleukin 6 signal transducer (gp130, oncostatin M receptor)
- IL18RAP: symbol qual_IL18RAP; KEGG hsa:8807; GeneID 8807; OMIM:604509; Ensembl ENSG00000115607; UniProt O95256 IL18RAP; hgnc HGNC:5989. Original Kegg Entry Description for “IL18RAP, ACPL, CD218b, CDw218b, IL18RB, MGC120589, MGC120590”: interleukin 18 receptor accessory protein
- IL18R1: symbol qual_IL18R1; KEGG hsa:8809; GeneID 8809; OMIM:604494; Ensembl ENSG00000115604; UniProt Q13478 IL18R1; hgnc HGNC:5988. Original Kegg Entry Description for “IL18R1, CD218a, CDw218a, IL-1Rrp, IL18RA, IL1RRP”: interleukin 18 receptor 1
- IL1RAP: symbol qual_IL1RAP; KEGG hsa:3556; GeneID 3556; OMIM:602626; Ensembl ENSG00000196083; UniProt Q9NPH3 IL1RAP; UniProt A8K6K4; hgnc HGNC:5995. Original Kegg Entry Description for “IL1RAP, C3orf13, FLJ37788, IL-1RAcP, IL1R3”: interleukin 1 receptor accessory protein
- IL1R2: symbol qual_IL1R2; KEGG hsa:7850; GeneID 7850; OMIM:147811; Ensembl ENSG00000115590; UniProt P27930 IL1R2; hgnc HGNC:5994. Original Kegg Entry Description for “IL1R2, CD121b, IL1RB, MGC47725”: interleukin 1 receptor, type II
- IL1R1: symbol qual_IL1R1; KEGG hsa:3554; GeneID 3554; OMIM:147810; Ensembl ENSG00000115594; UniProt P14778 IL1R1; hgnc HGNC:5993. Original Kegg Entry Description for “IL1R1, CD121A, D2S1473, IL-1R-alpha, IL1R, IL1RA, P80”: interleukin 1 receptor, type I
- IL17RB: symbol qual_IL17RB; KEGG hsa:55540; GeneID 55540; OMIM:605458; Ensembl ENSG00000056736; UniProt Q9NRM6 IL17RB; hgnc HGNC:18015. Original Kegg Entry Description for “IL17RB, CRL4, EVI27, IL17BR, IL17RH1, MGC5245”: interleukin 17 receptor B
- IL17RA: symbol qual_IL17RA; KEGG hsa:23765; GeneID 23765; OMIM:605461; Ensembl ENSG00000177663; UniProt Q96F46 IL17RA; hgnc HGNC:5985. Original Kegg Entry Description for “IL17RA, CANDF5, CD217, CDw217, FLJ32274, FLJ36453, IL-17RA, IL17R, MGC10262, hIL-17R”: interleukin 17 receptor A
- BMPR1A: symbol qual_BMPR1A; KEGG hsa:657; GeneID 657; OMIM:601299; Ensembl ENSG00000107779; UniProt P36894 BMPR1A; hgnc HGNC:1076; EC 2.7.11.30. Original Kegg Entry Description for “BMPR1A, 10q23del, ACVRLK3, ALK3, CD292, SKR5”: bone morphogenetic protein receptor, type IA (EC:2.7.11.30)
- BMPR1B: symbol qual_BMPR1B; KEGG hsa:658; GeneID 658; OMIM:603248; Ensembl ENSG00000138696; UniProt O00238 BMPR1B; hgnc HGNC:1077; EC 2.7.11.30. Original Kegg Entry Description for “BMPR1B, ALK-6, ALK6, CDw293”: bone morphogenetic protein receptor, type IB (EC:2.7.11.30)
- AMHR2: symbol qual_AMHR2; KEGG hsa:269; GeneID 269; OMIM:600956; Ensembl ENSG00000135409; UniProt Q16671 AMHR2; UniProt F8W1D2 AMHR2; UniProt E9PGD2 AMHR2; UniProt Q647K2 AMHR2. Original Kegg Entry Description for “AMHR2, AMHR, MISR2, MISRII, MRII”: anti-Mullerian hormone receptor, type II (EC:2.7.11.30)
- TGFBR1: symbol qual_TGFBR1; KEGG hsa:7046; GeneID 7046; OMIM:190181; Ensembl ENSG00000106799; UniProt P36897 TGFBR1; UniProt Q5T7S2; hgnc HGNC:11772; EC 2.7.11.30. Original Kegg Entry Description for “TGFBR1, AAT5, ACVRLK4, ALK-5, ALK5, LDS1A, LDS2A, MSSE, SKR4, TGFR-1”: transforming growth factor, beta receptor 1 (EC:2.7.11.30)
- TGFBR2: symbol qual_TGFBR2; KEGG hsa:7048; GeneID 7048; OMIM:190182; Ensembl ENSG00000163513; UniProt P37173 TGFBR2; UniProt D2JYI1; UniProt A3QNQ0; hgnc HGNC:11773. Original Kegg Entry Description for “TGFBR2, AAT3, FAA3, LDS1B, LDS2B, MFS2, RIIC, TAAD2, TGFR-2, TGFbeta-RII”: transforming growth factor, beta receptor II (70/80kDa)
- IL18: symbol qual_IL18; KEGG hsa:3606; GeneID 3606; OMIM:600953; Ensembl ENSG00000150782; UniProt Q14116 IL18; UniProt Q6WWJ7 IL18; hgnc HGNC:5986. Original Kegg Entry Description for “IL18, IGIF, IL-18, IL-1g, IL1F4, MGC12320”: interleukin 18 (interferon-gamma-inducing factor)
- IL1B: symbol qual_IL1B; KEGG hsa:3553; GeneID 3553; OMIM:147720; Ensembl ENSG00000125538; UniProt P01584 IL1B; hgnc HGNC:5992. Original Kegg Entry Description for “IL1B, IL-1, IL1-BETA, IL1F2”: interleukin 1, beta
- IL1A: symbol qual_IL1A; KEGG hsa:3552; GeneID 3552; OMIM:147760; Ensembl ENSG00000115008; UniProt P01583 IL1A; UniProt Q53QF9 IL1A; hgnc HGNC:5991. Original Kegg Entry Description for “IL1A, IL-1A, IL1, IL1-ALPHA, IL1F1”: interleukin 1, alpha
- IL25: symbol qual_IL25; KEGG hsa:64806; GeneID 64806; OMIM:605658; Ensembl ENSG00000166090; UniProt Q9H293 IL25; hgnc HGNC:13765. Original Kegg Entry Description for “IL25, IL17E”: interleukin 25
- IL17B: symbol qual_IL17B; KEGG hsa:27190; GeneID 27190; OMIM:604627; Ensembl ENSG00000127743; UniProt Q9UHF5 IL17B; hgnc HGNC:5982. Original Kegg Entry Description for “IL17B, IL-17B, IL-20, MGC138900, MGC138901, NIRF, ZCYTO7”: interleukin 17B
- IL17A: symbol qual_IL17A; KEGG hsa:3605; GeneID 3605; OMIM:603149; Ensembl ENSG00000112115; UniProt Q16552 IL17A; hgnc HGNC:5981. Original Kegg Entry Description for “IL17A, CTLA8, IL-17, IL-17A, IL17”: interleukin 17A
- GDF5: symbol qual_GDF5; KEGG hsa:8200; GeneID 8200; OMIM:601146; Ensembl ENSG00000125965; UniProt P43026 GDF5; hgnc HGNC:4220. Original Kegg Entry Description for “GDF5, BMP14, CDMP1, LAP4, OS5, SYNS2”: growth differentiation factor 5
- BMP7: symbol qual_BMP7; KEGG hsa:655; GeneID 655; OMIM:112267; Ensembl ENSG00000101144; UniProt P18075 BMP7; UniProt A8K571; hgnc HGNC:1074. Original Kegg Entry Description for “BMP7, OP-1”: bone morphogenetic protein 7
- BMP2: symbol qual_BMP2; KEGG hsa:650; GeneID 650; OMIM:112261; Ensembl ENSG00000125845; UniProt P12643 BMP2; UniProt C8C060; hgnc HGNC:1069. Original Kegg Entry Description for “BMP2, BDA2, BMP2A”: bone morphogenetic protein 2
- AMH: symbol qual_AMH; KEGG hsa:268; GeneID 268; OMIM:600957; Ensembl ENSG00000104899; UniProt P03971 AMH; hgnc HGNC:464. Original Kegg Entry Description for “AMH, MIF, MIS”: anti-Mullerian hormone
- INHBE: symbol qual_INHBE; KEGG hsa:83729; GeneID 83729; OMIM:612031; Ensembl ENSG00000139269; UniProt P58166 INHBE; hgnc HGNC:24029. Original Kegg Entry Description for “INHBE, MGC4638”: inhibin, beta E
- INHBC: symbol qual_INHBC; KEGG hsa:3626; GeneID 3626; OMIM:601233; Ensembl ENSG00000175189; UniProt P55103 INHBC; hgnc HGNC:6068. Original Kegg Entry Description for “INHBC, IHBC”: inhibin, beta C
- INHBB: symbol qual_INHBB; KEGG hsa:3625; GeneID 3625; OMIM:147390; Ensembl ENSG00000163083; UniProt P09529 INHBB; hgnc HGNC:6067. Original Kegg Entry Description for “INHBB, MGC157939”: inhibin, beta B
- INHBA: symbol qual_INHBA; KEGG hsa:3624; GeneID 3624; OMIM:147290; Ensembl ENSG00000122641; UniProt P08476 INHBA; UniProt A4D1W7; hgnc HGNC:6066. Original Kegg Entry Description for “INHBA, EDF, FRP”: inhibin, beta A
- TGFB3: symbol qual_TGFB3; KEGG hsa:7043; GeneID 7043; OMIM:190230; Ensembl ENSG00000119699; UniProt P10600 TGFB3; UniProt A5YM40; UniProt B3KVH9; hgnc HGNC:11769. Original Kegg Entry Description for “TGFB3, ARVD, FLJ16571, TGF-beta3”: transforming growth factor, beta 3
- TGFB2: symbol qual_TGFB2; KEGG hsa:7042; GeneID 7042; OMIM:190220; Ensembl ENSG00000092969; UniProt P61812 TGFB2; hgnc HGNC:11768. Original Kegg Entry Description for “TGFB2, MGC116892, TGF-beta2”: transforming growth factor, beta 2
- TGFB1: symbol qual_TGFB1; KEGG hsa:7040; GeneID 7040; OMIM:190180; Ensembl ENSG00000105329; UniProt P01137 TGFB1; hgnc HGNC:11766. Original Kegg Entry Description for “TGFB1, CED, DPD1, LAP, TGFB, TGFbeta”: transforming growth factor, beta 1
- RELT: symbol qual_RELT; KEGG hsa:84957; GeneID 84957; OMIM:611211; Ensembl ENSG00000054967; UniProt Q969Z4 RELT; hgnc HGNC:13764. Original Kegg Entry Description for “RELT, FLJ14993, TNFRSF19L”: RELT tumor necrosis factor receptor
- TNFRSF19: symbol qual_TNFRSF19; KEGG hsa:55504; GeneID 55504; OMIM:606122; Ensembl ENSG00000127863; UniProt Q9NS68 TNFRSF19; UniProt B4E2I6 TNFRSF19; hgnc HGNC:11915. Original Kegg Entry Description for “TNFRSF19, TAJ, TAJ-alpha, TRADE, TROY”: tumor necrosis factor receptor superfamily, member 19
- EDA2R: symbol qual_EDA2R; KEGG hsa:60401; GeneID 60401; OMIM:300276; Ensembl ENSG00000131080; UniProt Q9HAV5 EDA2R; UniProt B2RBZ9; hgnc HGNC:17756. Original Kegg Entry Description for “EDA2R, EDA-A2R, EDAA2R, TNFRSF27, XEDAR”: ectodysplasin A2 receptor
- EDAR: symbol qual_EDAR; KEGG hsa:10913; GeneID 10913; OMIM:604095; Ensembl ENSG00000135960; UniProt Q9UNE0 EDAR; hgnc HGNC:2895. Original Kegg Entry Description for “EDAR, DL, ED1R, ED3, ED5, EDA-A1R, EDA1R, EDA3, FLJ94390, HRM1”: ectodysplasin A receptor
- TNFRSF13C: symbol qual_TNFRSF13C; KEGG hsa:115650; GeneID 115650; OMIM:606269; Ensembl ENSG00000159958; UniProt Q96RJ3 TNFRSF13C; UniProt Q5H8V1; hgnc HGNC:17755. Original Kegg Entry Description for “TNFRSF13C, BAFF-R, BAFFR, BROMIX, CD268, CVID4, MGC138235, prolixin”: tumor necrosis factor receptor superfamily, member 13C
- TNFRSF13B: symbol qual_TNFRSF13B; KEGG hsa:23495; GeneID 23495; OMIM:604907; Ensembl ENSG00000240505; UniProt O14836 TNFRSF13B; UniProt Q4ACX1; hgnc HGNC:18153. Original Kegg Entry Description for “TNFRSF13B, CD267, CVID, CVID2, FLJ39942, MGC133214, MGC39952, TACI, TNFRSF14B”: tumor necrosis factor receptor superfamily, member 13B
- TNFRSF17: symbol qual_TNFRSF17; KEGG hsa:608; GeneID 608; OMIM:109545; Ensembl ENSG00000048462; UniProt Q02223 TNFRSF17; hgnc HGNC:11913. Original Kegg Entry Description for “TNFRSF17, BCM, BCMA, CD269”: tumor necrosis factor receptor superfamily, member 17
- TNFRSF18: symbol qual_TNFRSF18; KEGG hsa:8784; GeneID 8784; OMIM:603905; Ensembl ENSG00000186891; UniProt Q9Y5U5 TNFRSF18; UniProt Q5U0I4 TNFRSF18; UniProt B1AME3; hgnc HGNC:11914. Original Kegg Entry Description for “TNFRSF18, AITR, CD357, GITR, GITR-D”: tumor necrosis factor receptor superfamily, member 18
- TNFRSF4: symbol qual_TNFRSF4; KEGG hsa:7293; GeneID 7293; OMIM:600315; Ensembl ENSG00000186827; UniProt P43489 TNFRSF4; hgnc HGNC:11918. Original Kegg Entry Description for “TNFRSF4, ACT35, CD134, OX40, TXGP1L”: tumor necrosis factor receptor superfamily, member 4
- TNFRSF9: symbol qual_TNFRSF9; KEGG hsa:3604; GeneID 3604; OMIM:602250; Ensembl ENSG00000049249; UniProt Q07011 TNFRSF9; hgnc HGNC:11924. Original Kegg Entry Description for “TNFRSF9, 4-1BB, CD137, CDw137, FLJ43501, ILA, MGC2172”: tumor necrosis factor receptor superfamily, member 9
- TNFRSF8: symbol qual_TNFRSF8; KEGG hsa:943; GeneID 943; OMIM:153243; Ensembl ENSG00000120949; UniProt P28908 TNFRSF8; hgnc HGNC:11923. Original Kegg Entry Description for “TNFRSF8, CD30, D1S166E, Ki-1”: tumor necrosis factor receptor superfamily, member 8
- CD27: symbol qual_CD27; KEGG hsa:939; GeneID 939; OMIM:186711; Ensembl ENSG00000139193; UniProt P26842 CD27; hgnc HGNC:11922. Original Kegg Entry Description for “CD27, MGC20393, S152, T14, TNFRSF7, Tp55”: CD27 molecule
- CD40: symbol qual_CD40; KEGG hsa:958; GeneID 958; OMIM:109535; Ensembl ENSG00000101017; UniProt P25942 CD40; hgnc HGNC:11919. Original Kegg Entry Description for “CD40, Bp50, CDW40, MGC9013, TNFRSF5, p50”: CD40 molecule, TNF receptor superfamily member 5
- FAS: symbol qual_FAS; KEGG hsa:355; GeneID 355; OMIM:134637; Ensembl ENSG00000026103; UniProt P25445 FAS; UniProt Q5T9P3 FAS; hgnc HGNC:11920. Original Kegg Entry Description for “FAS, ALPS1A, APO-1, APT1, CD95, FAS1, FASTM, TNFRSF6”: Fas (TNF receptor superfamily, member 6)
- TNFRSF6B: symbol qual_TNFRSF6B; KEGG hsa:8771; GeneID 8771; OMIM:603361; Ensembl ENSG00000243509; UniProt O95407 TNFRSF6B; hgnc HGNC:11921. Original Kegg Entry Description for “TNFRSF6B, DCR3, DJ583P15.1.1, M68, M68E, TR6”: tumor necrosis factor receptor superfamily, member 6b, decoy
- TNFRSF14: symbol qual_TNFRSF14; KEGG hsa:8764; GeneID 8764; OMIM:602746; Ensembl ENSG00000157873; UniProt Q92956 TNFRSF14; hgnc HGNC:11912. Original Kegg Entry Description for “TNFRSF14, ATAR, CD270, HVEA, HVEM, LIGHTR, TR2”: tumor necrosis factor receptor superfamily, member 14
- LTBR: symbol qual_LTBR; KEGG hsa:4055; GeneID 4055; OMIM:600979; Ensembl ENSG00000111321; UniProt P36941 LTBR; hgnc HGNC:6718. Original Kegg Entry Description for “LTBR, CD18, D12S370, LT-BETA-R, TNF-R-III, TNFCR, TNFR-RP, TNFR2-RP, TNFRSF3”: lymphotoxin beta receptor (TNFR superfamily, member 3)
- EDA: symbol qual_EDA; KEGG hsa:1896; GeneID 1896; OMIM:300451; Ensembl ENSG00000158813; UniProt Q92838 EDA; hgnc HGNC:3157. Original Kegg Entry Description for “EDA, ED1, ED1-A1, ED1-A2, EDA1, EDA2, HED, ODT1, STHAGX1, XHED, XLHED”: ectodysplasin A
- TNFSF13B: symbol qual_TNFSF13B; KEGG hsa:10673; GeneID 10673; OMIM:603969; Ensembl ENSG00000102524; UniProt Q9Y275 TNFSF13B; hgnc HGNC:11929. Original Kegg Entry Description for “TNFSF13B, BAFF, BLYS, CD257, DTL, TALL-1, TALL1, THANK, TNFSF20, ZTNF4”: tumor necrosis factor (ligand) superfamily, member 13b
- TNFSF13: symbol qual_TNFSF13; KEGG hsa:8741; GeneID 8741; OMIM:604472; Ensembl ENSG00000161955; UniProt O75888 TNFSF13; UniProt Q2QBA2; UniProt B4DVT2 TNFSF13; UniProt A8MYD5 TNFSF13. Original Kegg Entry Description for “TNFSF13, APRIL, CD256, FLJ57090, TALL-2, TALL2, TRDL-1, ZTNF2”: tumor necrosis factor (ligand) superfamily, member 13
- TNFSF18: symbol qual_TNFSF18; KEGG hsa:8995; GeneID 8995; OMIM:603898; Ensembl ENSG00000120337; UniProt Q9UNG2 TNFSF18; hgnc HGNC:11932. Original Kegg Entry Description for “TNFSF18, AITRL, GITRL, MGC138237, TL6, hGITRL”: tumor necrosis factor (ligand) superfamily, member 18
- TNFSF4: symbol qual_TNFSF4; KEGG hsa:7292; GeneID 7292; OMIM:603594; Ensembl ENSG00000117586; UniProt P23510 TNFSF4; hgnc HGNC:11934. Original Kegg Entry Description for “TNFSF4, CD134L, CD252, GP34, OX-40L, OX4OL, TXGP1”: tumor necrosis factor (ligand) superfamily, member 4
- TNFSF9: symbol qual_TNFSF9; KEGG hsa:8744; GeneID 8744; OMIM:606182; Ensembl ENSG00000125657; UniProt P41273 TNFSF9; hgnc HGNC:11939. Original Kegg Entry Description for “TNFSF9, 4-1BB-L, CD137L”: tumor necrosis factor (ligand) superfamily, member 9
- TNFSF8: symbol qual_TNFSF8; KEGG hsa:944; GeneID 944; OMIM:603875; Ensembl ENSG00000106952; UniProt P32971 TNFSF8; UniProt Q52M88; hgnc HGNC:11938. Original Kegg Entry Description for “TNFSF8, CD153, CD30L, CD30LG, MGC138144”: tumor necrosis factor (ligand) superfamily, member 8
- CD70: symbol qual_CD70; KEGG hsa:970; GeneID 970; OMIM:602840; Ensembl ENSG00000125726; UniProt P32970 CD70; UniProt Q53XX4 CD70; hgnc HGNC:11937. Original Kegg Entry Description for “CD70, CD27L, CD27LG, TNFSF7”: CD70 molecule
- CD40LG: symbol qual_CD40LG; KEGG hsa:959; GeneID 959; OMIM:300386; Ensembl ENSG00000102245; UniProt P29965 CD40LG; hgnc HGNC:11935. Original Kegg Entry Description for “CD40LG, CD154, CD40L, HIGM1, IGM, IMD3, T-BAM, TNFSF5, TRAP, gp39, hCD40L”: CD40 ligand
- FASLG: symbol qual_FASLG; KEGG hsa:356; GeneID 356; OMIM:134638; Ensembl ENSG00000117560; UniProt P48023 FASLG; UniProt Q53ZZ1; hgnc HGNC:11936. Original Kegg Entry Description for “FASLG, APT1LG1, CD178, CD95-L, CD95L, FASL, TNFSF6”: Fas ligand (TNF superfamily, member 6)
- TNFSF14: symbol qual_TNFSF14; KEGG hsa:8740; GeneID 8740; OMIM:604520; Ensembl ENSG00000125735; UniProt O43557 TNFSF14; hgnc HGNC:11930. Original Kegg Entry Description for “TNFSF14, CD258, HVEML, LIGHT, LTg, TR2”: tumor necrosis factor (ligand) superfamily, member 14
- LTB: symbol qual_LTB; KEGG hsa:4050; GeneID 4050; OMIM:600978; Ensembl ENSG00000227507; UniProt Q06643 LTB; UniProt Q5STB2; UniProt Q52LU8 LTB; hgnc HGNC:6711. Original Kegg Entry Description for “LTB, TNFC, TNFSF3, p33”: lymphotoxin beta (TNF superfamily, member 3)
- LTA: symbol qual_LTA; KEGG hsa:4049; GeneID 4049; OMIM:153440; Ensembl ENSG00000226979; UniProt P01374 LTA; UniProt Q5STV3; hgnc HGNC:6709. Original Kegg Entry Description for “LTA, LT, TNFB, TNFSF1”: lymphotoxin alpha (TNF superfamily, member 1)
- IL28RA: symbol qual_IL28RA; KEGG hsa:163702; GeneID 163702; OMIM:607404; Ensembl ENSG00000185436; UniProt Q8IU57 IFNLR1; UniProt Q8IV66 IFNLR1; hgnc HGNC:18584. Original Kegg Entry Description for “IL28RA, CRF2/12, IFNLR, IFNLR1, IL-28R1, LICR2”: interleukin 28 receptor, alpha (interferon, lambda receptor)
- IL22RA2: symbol qual_IL22RA2; KEGG hsa:116379; GeneID 116379; OMIM:606648; Ensembl ENSG00000164485; UniProt Q969J5 IL22RA2; hgnc HGNC:14901. Original Kegg Entry Description for “IL22RA2, CRF2-10, CRF2-S1, CRF2X, IL-22BP, IL-22RA2, MGC150509, MGC150510”: interleukin 22 receptor, alpha 2
- IL20RA: symbol qual_IL20RA; KEGG hsa:53832; GeneID 53832; OMIM:605620; Ensembl ENSG00000016402; UniProt Q9UHF4 IL20RA; hgnc HGNC:6003. Original Kegg Entry Description for “IL20RA, FLJ40993, IL-20R1, ZCYTOR7”: interleukin 20 receptor, alpha
- IL10RA: symbol qual_IL10RA; KEGG hsa:3587; GeneID 3587; OMIM:146933; Ensembl ENSG00000110324; UniProt Q13651 IL10RA; hgnc HGNC:5964. Original Kegg Entry Description for “IL10RA, CD210a, CDW210A, HIL-10R, IL-10R1, IL10R”: interleukin 10 receptor, alpha
- IFNGR2: symbol qual_IFNGR2; KEGG hsa:3460; GeneID 3460; OMIM:147569; Ensembl ENSG00000159128; UniProt P38484 IFNGR2; UniProt A8K881; hgnc HGNC:5440. Original Kegg Entry Description for “IFNGR2, AF-1, IFGR2, IFNGT1”: interferon gamma receptor 2 (interferon gamma transducer 1)
- IFNGR1: symbol qual_IFNGR1; KEGG hsa:3459; GeneID 3459; OMIM:107470; Ensembl ENSG00000027697; UniProt P15260 IFNGR1; hgnc HGNC:5439. Original Kegg Entry Description for “IFNGR1, CD119, FLJ45734, IFNGR”: interferon gamma receptor 1
- IFNAR2: symbol qual_IFNAR2; KEGG hsa:3455; GeneID 3455; OMIM:602376; Ensembl ENSG00000159110; UniProt P48551 IFNAR2; UniProt Q9BUA0; hgnc HGNC:5433. Original Kegg Entry Description for “IFNAR2, IFN-R, IFN-alpha-REC, IFNABR, IFNARB”: interferon (alpha, beta and omega) receptor 2
- IFNAR1: symbol qual_IFNAR1; KEGG hsa:3454; GeneID 3454; OMIM:107450; Ensembl ENSG00000142166; UniProt P17181 IFNAR1; hgnc HGNC:5432. Original Kegg Entry Description for “IFNAR1, AVP, IFN-alpha-REC, IFNAR, IFNBR, IFRC”: interferon (alpha, beta and omega) receptor 1
- FLT3: symbol qual_FLT3; KEGG hsa:2322; GeneID 2322; OMIM:136351; Ensembl ENSG00000122025; UniProt P36888 FLT3; hgnc HGNC:3765; EC 2.7.10.1. Original Kegg Entry Description for “FLT3, CD135, FLK-2, FLK2, STK1”: fms-related tyrosine kinase 3 (EC:2.7.10.1)
- KIT: symbol qual_KIT; KEGG hsa:3815; GeneID 3815; OMIM:164920; Ensembl ENSG00000157404; UniProt P10721 KIT; hgnc HGNC:6342; EC 2.7.10.1. Original Kegg Entry Description for “KIT, C-Kit, CD117, PBT, SCFR”: v-kit Hardy-Zuckerman 4 feline sarcoma viral oncogene homolog
- CSF1R: symbol qual_CSF1R; KEGG hsa:1436; GeneID 1436; OMIM:164770; Ensembl ENSG00000182578; UniProt P07333 CSF1R; hgnc HGNC:2433; EC 2.7.10.1. Original Kegg Entry Description for “CSF1R, C-FMS, CD115, CSFR, FIM2, FMS”: colony stimulating factor 1 receptor (EC:2.7.10.1)
- EGFR: symbol qual_EGFR; KEGG hsa:1956; GeneID 1956; OMIM:131550; Ensembl ENSG00000146648; UniProt P00533 EGFR; hgnc HGNC:3236; EC 2.7.10.1. Original Kegg Entry Description for “EGFR, ERBB, ERBB1, HER1, PIG61, mENA”: epidermal growth factor receptor
- MET: symbol qual_MET; KEGG hsa:4233; GeneID 4233; OMIM:164860; Ensembl ENSG00000105976; UniProt P08581 MET; UniProt A1L467 MET; hgnc HGNC:7029; EC 2.7.10.1. Original Kegg Entry Description for “MET, AUTS9, HGFR, RCCP2, c-Met”: met proto-oncogene (hepatocyte growth factor receptor) (EC:2.7.10.1)
- FLT4: symbol qual_FLT4; KEGG hsa:2324; GeneID 2324; OMIM:136352; Ensembl ENSG00000037280; UniProt P35916 FLT4; hgnc HGNC:3767; EC 2.7.10.1. Original Kegg Entry Description for “FLT4, FLT41, LMPH1A, PCL, VEGFR3”: fms-related tyrosine kinase 4
- KDR: symbol qual_KDR; KEGG hsa:3791; GeneID 3791; OMIM:191306; Ensembl ENSG00000128052; UniProt P35968 KDR; hgnc HGNC:6307; EC 2.7.10.1. Original Kegg Entry Description for “KDR, CD309, FLK1, VEGFR, VEGFR2”: kinase insert domain receptor (a type III receptor tyrosine kinase) (EC:2.7.10.1)
- FLT1: symbol qual_FLT1; KEGG hsa:2321; GeneID 2321; OMIM:165070; Ensembl ENSG00000102755; UniProt P17948 FLT1; hgnc HGNC:3763; EC 2.7.10.1. Original Kegg Entry Description for “FLT1, FLT, VEGFR1”: fms-related tyrosine kinase 1 (vascular endothelial growth factor/vascular permeability factor receptor)
- PDGFRB: symbol qual_PDGFRB; KEGG hsa:5159; GeneID 5159; OMIM:173410; Ensembl ENSG00000113721; UniProt P09619 PDGFRB; UniProt Q59F04; hgnc HGNC:8804; EC 2.7.10.1. Original Kegg Entry Description for “PDGFRB, CD140B, JTK12, PDGFR, PDGFR1”: platelet-derived growth factor receptor, beta polypeptide
- PDGFRA: symbol qual_PDGFRA; KEGG hsa:5156; GeneID 5156; OMIM:173490; Ensembl ENSG00000134853; UniProt P16234 PDGFRA; hgnc HGNC:8803; EC 2.7.10.1. Original Kegg Entry Description for “PDGFRA, CD140A, MGC74795, PDGFR2, RHEPDGFRA”: platelet-derived growth factor receptor, alpha polypeptide (EC:2.7.10.1)
- IL26: symbol qual_IL26; KEGG hsa:55801; GeneID 55801; OMIM:605679; Ensembl ENSG00000111536; UniProt Q9NPH9 IL26; hgnc HGNC:17119. Original Kegg Entry Description for “IL26, AK155, IL-26”: interleukin 26